N-(dodecanoyl)-L-tyrosine + O2 = (2E)-N-(dodecanoyl)-2-dehydrotyrosine + H2O2
Rhea reaction RHEA:88471

Left side:
- N-(dodecanoyl)-L-tyrosine [N-(dodecanoyl)-L-tyrosine(1-)]: CHEBI:747640; formula C21H32NO4, charge -1
- O2 [dioxygen]: CHEBI:15379; formula O2, charge 0; SMILES O=O
Right side:
- (2E)-N-(dodecanoyl)-2-dehydrotyrosine [(2E)-N-(dodecanoyl)-2-dehydrotyrosine(1-)]: CHEBI:747711; formula C21H30NO4, charge -1
- H2O2 [hydrogen peroxide]: CHEBI:16240; formula H2O2, charge 0; SMILES OO
Status: approved, chemically balanced.
Cross-references: MetaCyc RXN-25843
Specific form of: an N-(fatty acyl)-L-tyrosine + O2 = a (2E)-N-acyl-2-dehydrotyrosine + H2O2 (RHEA:88247)

Literature: PMID:37328106, PMID:34099916
